Reaction: oxidized coenzyme F420-(gamma-L-Glu)(n) + NADPH = reduced coenzyme F420-(gamma-L-Glu)(n) + NADP(+)
Not balanced or not checked.

The same reaction in each source database:
- Rhea: reduced coenzyme F420-(gamma-L-Glu)(n) + NADP(+) = oxidized coenzyme F420-(gamma-L-Glu)(n) + NADPH + 2 H(+)

Names: 8-hydroxy-5-deazaflavin:NADPH oxidoreductase
EC numbers: 1.5.1.40 (8-hydroxy-5-deazaflavin:NADPH oxidoreductase)
Source identifiers: Rhea 31363
MetaNetX MNXR166709
